# ATP-dependent RNA helicase DHX34
KEGG ortholog K20101
Symbol: DHX34
EC: 5.6.2.6

Functional classification:
  KEGG Orthology (KO) > Brite Hierarchies > Protein families: genetic information processing > Messenger RNA biogenesis
  Enzymes > 5. Isomerases > 5.6  Isomerases altering macromolecular conformation > 5.6.2  Enzymes altering nucleic acid conformation > 5.6.2.6  RNA 3'-5' helicase
  Messenger RNA biogenesis > Eukaryotic type > mRNA surveillance and transport factors > Surveillance factors > Other surveillance factors

Genes in model organisms:
  Homo sapiens (human): DHX34
  Mus musculus (house mouse): Dhx34
  Drosophila melanogaster (fruit fly): CG32533
  Caenorhabditis elegans (nematode): smgl-2
  Rattus norvegicus (rat): Dhx34
  Danio rerio (zebrafish): dhx34

Cross-references:
  GO: 0034458

References:
  Hug N and Caceres JF. The RNA helicase DHX34 activates NMD by promoting a transition from the surveillance to the decay-inducing complex. Cell Rep 8:1845-56 (2014) PMID:25220460
